NEK11 (Homo sapiens): relations recorded in HumanCyc
The pairs below are inferred automatically from reactions and complexes. Any citations are for those, not for the pair itself.

NEK11 catalyses a step that follows the step catalysed by OGA [PMID 11788610].